MNXR205263: reaction in the MetaNetX namespace

Reaction: 10,11-dihydro-LTB4-CoA [side 1] = 10,11-dihydro-LTB4-CoA [side 2]
Mass and charge balanced. Transport between compartments.
Compounds:
- 10,11-dihydro-LTB4-CoA (MNXM1560426; vmhM:CE5969), C41H64N7O19P3S, charge -4, SMILES CCCCC/C=C\C[C@H](O)CC/C=C/C=C/[C@H](O)CCCC(=O)SCCN=C([O-])CCN=C([O-])[C@@H](O)C(C)(C)COP(=O)(O)OP(=O)(O)OC[C@@H]1O[C@H](N2C=NC3=C(N)N=CN=C32)[C@@H](O)[C@H]1OP(=O)([O-])[O-]

The same reaction in each source database:
- VMH HMR_1267: 10,11-dihydro-LTB4-CoA [cytosol] => 10,11-dihydro-LTB4-CoA [mitochondrion]
- VMH HMR_1268: 10,11-dihydro-LTB4-CoA [cytosol] => 10,11-dihydro-LTB4-CoA [peroxisome]
- VMH HMR_1269: 10,11-dihydro-LTB4-CoA [cytosol] => 10,11-dihydro-LTB4-CoA [endoplasmic reticulum]
